An enzyme

## Reaction
* 2 S-adenosyl-L-methionine + a [histone H3]-L-lysine27 = 2 S-adenosyl-L-homocysteine + a [histone H3]-N6,N6-dimethyl-L-lysine27 (overall reaction)
* (1a) S-adenosyl-L-methionine + a [histone H3]-L-lysine27 = S-adenosyl-L-homocysteine + a [histone H3]-N6-methyl-L-lysine27
* (1b) S-adenosyl-L-methionine + a [histone H3]-N6-methyl-L-lysine27 = S-adenosyl-L-homocysteine + a [histone H3]-N6,N6-dimethyl-L-lysine27

## Reactions in KEGG
* Protein lysine + S-Adenosyl-L-methionine <=> Protein N6-methyl-L-lysine + S-Adenosyl-L-homocysteine (R03875)
* S-Adenosyl-L-methionine + Protein N6-methyl-L-lysine <=> S-Adenosyl-L-homocysteine + Protein N6,N6-dimethyl-L-lysine (R04866)

## Substrates
* S-adenosyl-L-methionine; [histone H3]-L-lysine27; [histone H3]-N6-methyl-L-lysine27

## Products
* S-adenosyl-L-homocysteine; [histone H3]-N6,N6-dimethyl-L-lysine27; [histone H3]-N6-methyl-L-lysine27

## Pathways
* Lysine degradation (map00310)
* Metabolic pathways (map01100)

This enzyme is [histone H3]-lysine27 N-dimethyltransferase.
EC 2.1.1.371
Class: Transferases > Transferring one-carbon groups > Methyltransferases
Systematic name: S-adenosyl-L-methionine:[histone H3]-L-lysine27 N6-dimethyltransferase
Also called: NSD3 (gene name)

## Comment
* This entry describes enzymes that successively methylate the L-lysine27 residue of histone H3 (H3K27) twice, ultimately generating a dimethylated form. These modifications influence the binding of chromatin-associated proteins. The human NSD3 protein also catalyses the activity of EC 2.1.1.370, [histone H3]-lysine4 N-dimethyltransferase. cf. EC 2.1.1.369, [histone H3]-lysine27 N-methyltransferase, and EC 2.1.1.356, [histone H3]-lysine27 N-trimethyltransferase.

## Orthologs
* [histone H3]-lysine4 N-dimethyltransferase / [histone H3]-lysine27 N-dimethyltransferase (WHSC1L1, NSD3, K11425): human NSD3

## History
* EC 2.1.1.371 created 2020

## References
* Kim SM et al. Characterization of a novel WHSC1-associated SET domain protein with H3K4 and H3K27 methyltransferase activity. Biochem Biophys Res Commun 345:318-23 (2006) PMID:16682010
